Relations of Homo sapiens YAF2 in Comparative Toxicogenomics Database, through Pathway Commons
This database curates links between chemicals and genes. Its gene-to-gene pairs are inferred by rule, often only because both genes are linked to the same chemical, so the cited papers may not show a direct effect.

YAF2 is affected by 4,4'-sulfonyldiphenol [PMID 31601247]; CGP 52608 [PMID 28238834]; FR900359 [PMID 37730182]; N(alpha)-methyl-L-tryptophan [PMID 31054353]; Resveratrol [PMID 23557933]; acetaldehyde [PMID 23416264]; acrolein [PMID 32699268]; alpha-pinene [PMID 32699268]; benzo[a]pyrene [PMID 17879257, 27901495]; bisphenol A [PMID 31601247]; caffeine [PMID 35688186]; carbamazepine [PMID 25979313]; cisplatin [PMID 27392435]; copper(II) sulfate [PMID 19549813]; cyclosporin A [PMID 25562108]; doxorubicin [PMID 29803840]; fulvestrant [PMID 31601247]; irinotecan [PMID 18927307]; ozone [PMID 32699268]; phenobarbital [PMID 19159669]; sunitinib [PMID 31533062]; volatile organic compound [PMID 32699268].
YAF2 is in a complex with RORA.